Topiramate
Rattus norvegicus, Comparative Toxicogenomics Database, MeSH D000077236

Topiramate results in decreased expression of mRNA:
- Acsl4, Ass1, Avpr1a, Cebpa, Chka, Chrna7, Cited2, Fabp3, Gnai2, Gpam, Gyg1, Igf1, Me1, Nr2f2, Nr4a2, Pde4b, Pdk4, Plcd4, Prkag1, Prkar2b, Scd, Slc37a4, Slc6a6, Slc7a1, Sqle, Ucp3 (PMID 16979414)

Topiramate results in increased expression of mRNA:
- Acadsb, Agxt, Capn6, Dusp1, Got2, Gpd2, Gtf2a2, Hmgcs1, Idi1, Itpr1, Mvd, Pld1, Ppp5c, Slc16a1, Srebf1 (PMID 16979414)

Topiramate results in increased expression of protein:
- ABCB1, Abcc1, Abcc2 (PMID 18473823)
- Nos2 (PMID 14511393)
- Npy (PMID 17572454)

Topiramate affects the expression of mRNA:
- Casp3 (PMID 19148780)

Topiramate affects the expression of protein:
- Casp3 (PMID 19148780)

Interactions in context:
- Amino Acids, Peptides, and Proteins inhibits the reaction [Topiramate results in increased expression of ABCB1 protein] (PMID 18473823)
- Topiramate inhibits the reaction [3-nitropropionic acid results in decreased phosphorylation of AKT1 protein] (PMID 29753867)
- Topiramate inhibits the reaction [Pentylenetetrazole results in increased expression of AKT1 mRNA] (PMID 34266355)
- Topiramate inhibits the reaction [3-nitropropionic acid results in decreased expression of BDNF protein] (PMID 29753867)
- Topiramate inhibits the reaction [Potassium Chloride results in increased secretion of CALCA protein] (PMID 16942474)
- Topiramate inhibits the reaction [Protons results in increased secretion of CALCA protein] (PMID 16942474)
- Topiramate inhibits the reaction [S-nitro-N-acetylpenicillamine results in increased secretion of CALCA protein] (PMID 16942474)
- Topiramate inhibits the reaction [3-nitropropionic acid results in increased activity of CASP3 protein] (PMID 29753867)
- Topiramate inhibits the reaction [Pentylenetetrazole results in increased expression of CASP3 mRNA] (PMID 34266355)
- Topiramate inhibits the reaction [3-nitropropionic acid results in decreased phosphorylation of CREB1 protein] (PMID 29753867)
- Topiramate inhibits the reaction [[gamma-Aminobutyric Acid results in increased activity of [GABRA1 protein co-treated with GABRB2 protein co-treated with GABRG2 protein]] which results in increased transport of Chlorides] (PMID 11123204)
- Topiramate inhibits the reaction [[gamma-Aminobutyric Acid results in increased activity of [GABRA2 protein co-treated with GABRB2 protein co-treated with GABRG2 protein]] which results in increased transport of Chlorides] (PMID 11123204)
- Topiramate promotes the reaction [[gamma-Aminobutyric Acid results in increased activity of [GABRA6 protein co-treated with GABRB2 protein co-treated with GABRG2 protein]] which results in increased transport of Chlorides] (PMID 11123204)
- Topiramate inhibits the reaction [3-nitropropionic acid results in decreased expression of GRIA2 mRNA] (PMID 29753867)
- Topiramate inhibits the reaction [3-nitropropionic acid results in decreased phosphorylation of GSK3B protein] (PMID 29753867)
- [Topiramate co-treated with Trinitrobenzenesulfonic Acid] results in decreased expression of IFI30 mRNA (PMID 21849664)
- Topiramate inhibits the reaction [3-nitropropionic acid results in increased expression of PICK1 protein] (PMID 29753867)
- Topiramate inhibits the reaction [Pentylenetetrazole results in increased expression of RPS6 mRNA] (PMID 34266355)
- Topiramate inhibits the reaction [Trinitrobenzenesulfonic Acid results in decreased expression of TRPV1 mRNA] (PMID 21849664)

Effects on cell and tissue processes:
- Topiramate inhibits the reaction [3-nitropropionic acid results in decreased adult locomotory behavior] (PMID 29753867)
- Topiramate inhibits the reaction [Pentylenetetrazole results in increased apoptotic chromosome condensation], in Hippocampus, Pyramidal Cells (PMID 34266355)
- Topiramate inhibits the reaction [Kainic Acid results in increased calcium-mediated signaling], in Oligodendroglia (PMID 15128855)
- Topiramate inhibits the reaction [[Oxygen deficiency co-treated with Glucose deficiency] results in increased calcium-mediated signaling], in Oligodendroglia (PMID 15128855)
- Topiramate inhibits the reaction [Kainic Acid results in increased cell death], in Oligodendroglia (PMID 15128855)
- Topiramate inhibits the reaction [[Oxygen deficiency co-treated with Glucose deficiency] results in increased cell death], in Oligodendroglia (PMID 15128855)
- Topiramate inhibits the reaction [Oxygen deficiency results in increased cell death], in Oligodendroglia (PMID 15128855)
- Topiramate promotes the reaction [Phenytoin results in increased cell death], in Brain (PMID 17636003)
- Topiramate inhibits the reaction [Kainic Acid results in decreased cell population proliferation], in Spleen (PMID 15591643)
- Topiramate inhibits the reaction [Pentylenetetrazole results in increased chemosensory behavior] (PMID 34266355)
- Topiramate inhibits the reaction [[Pentylenetetrazole results in increased chemosensory behavior] which results in increased abundance of gamma-Aminobutyric Acid], in Brain (PMID 34266355)
- Topiramate inhibits the reaction [[Pentylenetetrazole results in increased detection of oxidative stress] which results in increased abundance of Malondialdehyde], in Hippocampus (PMID 34266355)
- Topiramate inhibits the reaction [[Pentylenetetrazole results in increased detection of oxidative stress] which results in increased abundance of Nitric Oxide], in Hippocampus (PMID 34266355)
- Topiramate inhibits the reaction [3-nitropropionic acid results in decreased dopamine biosynthetic process], in Brain, Corpus Striatum (PMID 29753867)
- Topiramate inhibits the reaction [3-nitropropionic acid results in decreased gamma-aminobutyric acid biosynthetic process], in Brain, Corpus Striatum (PMID 29753867)
- Topiramate inhibits the reaction [3-nitropropionic acid results in increased glutamate biosynthetic process], in Brain, Corpus Striatum (PMID 29753867)
- Topiramate inhibits the reaction [3-nitropropionic acid results in decreased glutathione biosynthetic process], in Brain, Corpus Striatum (PMID 29753867)
- Topiramate inhibits the reaction [[Pentylenetetrazole results in increased glutathione metabolic process] which results in increased abundance of Glutathione], in Hippocampus (PMID 34266355)
- Topiramate inhibits the reaction [[alpha-amino-3-hydroxy-5-tert-butyl-4-isoxazolepropionate binds to and results in increased activity of GRIK1 protein] which results in decreased inhibitory postsynaptic potential], in Amygdala, Interneurons (PMID 19417176)
- Topiramate inhibits the reaction [alpha-amino-3-hydroxy-5-tert-butyl-4-isoxazolepropionate results in increased inhibitory postsynaptic potential], in Amygdala, Pyramidal Cells (PMID 19417176)
- Topiramate results in increased inhibitory postsynaptic potential, in Amygdala, Pyramidal Cells (PMID 19417176)
- Topiramate inhibits the reaction [3-nitropropionic acid results in increased lipid catabolic process], in Brain, Corpus Striatum (PMID 29753867)
- Topiramate inhibits the reaction [3-nitropropionic acid results in decreased locomotory exploration behavior] (PMID 29753867)
- Topiramate inhibits the reaction [Kainic Acid results in increased membrane lipid catabolic process], in Cerebral Cortex (PMID 15591643)
- Topiramate promotes the reaction [Pentylenetetrazole results in increased membrane lipid catabolic process], in Cerebral Cortex, Microsomes (PMID 18949505)
- Topiramate inhibits the reaction [Kainic Acid results in increased monoatomic ion transport], in Cerebral Cortex, Oligodendroglia (PMID 15128855)
- Topiramate inhibits the reaction [3-nitropropionic acid results in increased necrotic cell death], in Brain, Corpus Striatum, Neurons (PMID 29753867)
- Topiramate inhibits the reaction [Pentylenetetrazole results in increased necrotic cell death], in Hippocampus, Pyramidal Cells (PMID 34266355)
- Topiramate results in increased negative regulation of transmission of nerve impulse, in Amygdala (PMID 19417176)
- Topiramate results in decreased response to oxidative stress, in Cerebral Cortex, Microsomes (PMID 18949505)
- Topiramate inhibits the reaction [3-nitropropionic acid results in decreased superoxide dismutase activity], in Brain, Corpus Striatum (PMID 29753867)
- Topiramate inhibits the reaction [Nitric Oxide results in increased vasodilation], in Meningeal Arteries (PMID 15980877)
- Topiramate results in decreased vasodilation, in Meningeal Arteries (PMID 15980877)
